Rhabdoviridae RNA-directed RNA polymerase
KEGG ortholog K26704
Symbol: L

[Functional classification]
  KEGG Orthology (KO) > Not Included in Pathway or Brite > Unclassified: genetic information processing > Viral proteins
